High osmolarity signaling protein SHO1 (SHO1, UniProt P40073)

Organism: Saccharomyces cerevisiae S288C

Function
Plasma membrane osmosensor that activates the high osmolarity glycerol (HOG) MAPK signaling pathway in response to high osmolarity. Detects changes in external osmolarity and activates PBS2 through the stimulation of STE11 and targets PBS2 to the plasma membrane. PBS2 activation leads to changes in glycerol production that helps to balance the intracellular and external osmotic pressures. Activates also HOG1 in response to heat stress and mediates resistance to oxidative stress. Involved in the regulation of the mating pathway. May be a receptor that feeds into the pseudohyphal growth pathway.

Regulation
High osmolarity signaling protein SHO1 activates (+) Serine/threonine-protein kinase STE11
Signaling mucin MSB2 activates (+) High osmolarity signaling protein SHO1
Signaling mucin HKR1 activates (+) High osmolarity signaling protein SHO1
High osmolarity signaling protein SHO1 activates (+) Cell division control protein 24 CDC 24
High osmolarity signaling protein SHO1 activates (+) Cell division control protein 42